Candidate Homo sapiens genes, from OCR of the figure and alias matching: FAS, DLST, LIPT2, GCSH, LIAS, LIPT1

Caption: Mitochondrial protein lipoylation. (A) Schematic of the pathway involved in the formation of lipoylated proteins, highlighting some of the enzymes involved. Octanoyl-acyl carrier protein (ACP) is formed from FAS II. Acyl-CoA Synthetase Family Member 3 (ACSF3) is thought to be the first enzyme involved in this pathway. Mitochondrial enoyl-CoA reductase (MECR) is involved in the formation of acyl-ACP. Lipoylated substrates consist of the E1 and E2 subunits of the pyruvate dehydrogenase complex, the E2 subunit of the branched chain ketoacid dehydrogenase complex, and the H subunit of the glycine cleavage system (GCSH). GCSH is thought to be first octanoylated by Lipoyl(Octanoyl) Transferase 2 (LIPT2), and lipoic acid synthase (LIAS) then catalyses the formation of lipoate from the octanoylated protein. LIPT1 is thought to be involved in the transfer of the lipoate moieties to the other E1/E2 subunits. (B), The lipoyl moiety of dihydrolipoamide succinyltransferase (DLST) within the 2-oxoglutarate dehydrogenase complex (OGDHc) is shown.
Paper: Metabolic Regulation of Hypoxia-Inducible Transcription Factors: The Role of Small Molecule Metabolites and Iron. Peter S. J. Bailey, et al. Biomedicines. 2018 Jun;6(2):60. PMC6027492, Figure 2
Pathway figure: Mitochondrial protein lipoylation
